Hlx (MGI:MGI:96109)
Organism: Mus musculus
Type: Gene Ontology causal activity model

Annotated activities:
- Hlx acts causally upstream of or within skeletal muscle tissue development (results in development of diaphragm) [mutant phenotype: PMID 8557196]
- Hlx acts causally upstream of or within positive regulation of organ growth [mutant phenotype: PMID 8557196]
- Hlx acts causally upstream of or within liver development (results in development of liver) [mutant phenotype: PMID 8557196]
- Hlx acts causally upstream of or within positive regulation of T-helper 1 cell differentiation [mutant phenotype: PMID 16424184]
- Hlx acts causally upstream of or within embryonic digestive tract morphogenesis [mutant phenotype: PMID 8557196]
- Hlx acts causally upstream of or within positive regulation of cell population proliferation [mutant phenotype: PMID 8557196]
- Hlx acts causally upstream of or within negative regulation of T-helper 2 cell differentiation [genetic interaction: PMID 16424184]
- Hlx acts causally upstream of or within animal organ development (results in development of gallbladder primordium) [mutant phenotype: PMID 8557196]
- Hlx acts causally upstream of or within enteric nervous system development (results in development of midgut) [mutant phenotype: PMID 16854219]
- Hlx has sequence-specific DNA binding [sequence orthology: GO_REF:0000008]